RBM17 (Homo sapiens): relations recorded in Comparative Toxicogenomics Database
This database curates links between chemicals and genes. Its gene-to-gene pairs are inferred by rule, often only because both genes are linked to the same chemical, so the cited papers may not show a direct effect.

RBM17 has its expression controlled by INS [PMID 28628672].
RBM17 has its state changed by OGA.
RBM17 is affected by 1-chloro-2,4-dinitrobenzene [PMID 17374397]; 3-isobutyl-1-methyl-7H-xanthine [PMID 28628672]; 4-(ethoxymethylene)-2-phenyloxazol-5-one [PMID 17374397]; Arsenic Trioxide [PMID 20458559]; FR900359 [PMID 37730182]; LY 117018 [PMID 16061639]; Resveratrol [PMID 23557933]; S-(1,2-dichlorovinyl)-L-cysteine [PMID 35811015]; aristolochic acid A [PMID 33212167]; benzo[a]pyrene [PMID 26238291, 27901495]; benzo[a]pyrene diol epoxide I [PMID 26238291]; bisphenol A [PMID 28628672]; caffeine [PMID 35688186]; cannabidiol [PMID 34122009]; cisplatin [PMID 20540955]; coumarin [PMID 35688186]; dexamethasone [PMID 28628672]; doxorubicin [PMID 29803840]; enzyme inhibitor [PMID 23301498]; genistein [PMID 26865667]; indometacin [PMID 28628672]; ivermectin [PMID 32959892]; lipopolysaccharide [PMID 35811015]; menadione [PMID 20044591]; methylarsonous acid [PMID 23487506].
RBM17 is affected by nickel sulfate [PMID 16780908, 17374397]; tamoxifen [PMID 16061639]; temozolomide [PMID 31758290]; valproic acid [PMID 23179753, 29154799].